# small nucleolar RNA SNORA19
KEGG ortholog K26328
Symbol: SNORA19, ACA19

## Functional classification
- KEGG Orthology (KO) > Brite Hierarchies > Protein families: genetic information processing > Ribosome biogenesis
- KEGG Orthology (KO) > Brite Hierarchies > RNA family > Non-coding RNAs
- Ribosome biogenesis > Related small nucleolar RNAs > Box H/ACA snoRNAs > SnoRNAs act as guides for pseudouridynation
- Non-coding RNAs > Small non-coding RNA > Small nucleolar RNA

## Genes in model organisms
- Homo sapiens (human): 124900296, SNORA19
- Mus musculus (house mouse): Gm24625, Gm22027
- Rattus norvegicus (rat): 120093054

## References
- Kiss AM et al. Human box H/ACA pseudouridylation guide RNA machinery. Mol Cell Biol 24:5797-807 (2004) doi:10.1128/MCB.24.13.5797-5807.2004
